Pathway figure: Circuit diagrams for touch and pain sensitization
Paper: Deconstruction of a spino-brain-spinal cord circuit drives chronic mechanical pain. Qian Wang, et al. Res Sq. 2025 Oct 13;NA(NA). PMC12633165, F6
Text mining of the figure suggests these Mus musculus genes: Dcn, Rvm, Oprm1

Caption: Diagram of the long range circuit loop for mechanical sensitization and for touch/tactile sensation. Dash line indicates the hypothetical interneurons that connect the descending OPRM1+ inhibitory inputs to the excitatory STT pathways
